MNXR205307: reaction in the MetaNetX namespace

Reaction: 4-Cholesten-7?,12?,24-Triol-3-One (MNXM1560529) + H(+) (MNXM1) + NADPH (MNXM738702) = 7Alpha,24-Dihydroxy-5Beta-Cholestan-3-One (MNXM1560533) + NADP(+) (MNXM5)
Mass and charge balanced.
Compounds:
- 4-Cholesten-7?,12?,24-Triol-3-One (MNXM1560529; vmhM:M00976), C27H44O4, charge 0, SMILES CC(C)C(O)CC[C@@H](C)[C@H]1CC[C@H]2C3[C@H](O)CC4=CC(=O)CCC4(C)[C@H]3C[C@H](O)C12C
- H(+) (MNXM1; mnx:PROTON), H, charge 1, SMILES [H+]
- NADPH (MNXM738702; chebi:57783), C21H26N7O17P3, charge -4, SMILES NC(=O)C1=CN([C@@H]2O[C@H](COP(=O)([O-])OP(=O)([O-])OC[C@H]3O[C@@H](N4C=NC5=C4N=CN=C5N)[C@H](OP(=O)([O-])[O-])[C@@H]3O)[C@@H](O)[C@H]2O)C=CC1
- 7Alpha,24-Dihydroxy-5Beta-Cholestan-3-One (MNXM1560533; vmhM:M01081), C27H46O4, charge 0, SMILES CC(C)C(O)CCC(C)C1CCC2C3C(O)CC4CC(=O)CCC4(C)C3CC(O)C12C
- NADP(+) (MNXM5; chebi:58349), C21H25N7O17P3, charge -3, SMILES NC(=O)C1=CC=C[N+]([C@@H]2O[C@H](COP(=O)([O-])OP(=O)([O-])OC[C@H]3O[C@@H](N4C=NC5=C4N=CN=C5N)[C@H](OP(=O)([O-])[O-])[C@@H]3O)[C@@H](O)[C@H]2O)=C1

The same reaction in each source database:
- VMH HMR_1740: h + Nicotinamide adenine dinucleotide phosphate - reduced + 4-Cholesten-7?,12?,24-Triol-3-One => Nicotinamide adenine dinucleotide phosphate + 7Alpha,24-Dihydroxy-5Beta-Cholestan-3-One
